MNXR179895: R_Intracellular_3_Oxopalmitoyl_CoA__transport_between_cytosol_and_peroxisome

Reaction: 3-oxohexadecanoyl-CoA (MNXM1104713) [side 1] = 3-oxohexadecanoyl-CoA (MNXM1104713) [side 2]
Mass and charge balanced. Transport between compartments.
Compounds:
- 3-oxohexadecanoyl-CoA (MNXM1104713; chebi:57349), C37H60N7O18P3S, charge -4, SMILES CCCCCCCCCCCCCC(=O)CC(=O)SCCNC(=O)CCNC(=O)[C@H](O)C(C)(C)COP(=O)([O-])OP(=O)([O-])OC[C@H]1O[C@@H](N2C=NC3=C2N=CN=C3N)[C@H](O)[C@@H]1OP(=O)([O-])[O-]

The same reaction in each source database:
- ModelSEED rxn31574 (R_Intracellular_3_Oxopalmitoyl_CoA__transport_between_cytosol_and_peroxisome; R_Intracellular_3_Oxopalmitoyl_CoA_transport; R_cxTrasport_C05259): 3-Oxopalmitoyl-CoA [inside] = 3-Oxopalmitoyl-CoA [outside]
- ModelSEED rxn32336 (R_Intracellular_3_Oxopalmitoyl_CoA_transport; TR_met50_c_m): 3-Oxopalmitoyl-CoA [inside] = 3-Oxopalmitoyl-CoA [outside]
